Zur - Micrococcineae
Micrococcineae, RegPrecise 3

Biological process: Zinc homeostasis
Effector: Zinc ion, (Zn2+)
Regulator family: FUR
Regulator type: Transcription factor
Regulation mode: repressor
Genomes: Brevibacterium linens BL2 (7 genes); Leifsonia xyli subsp. xyli str. CTCB07 (5 genes); Renibacterium salmoninarum ATCC 33209 (7 genes); Arthrobacter aurescens TC1 (7 genes); Arthrobacter sp. FB24 (6 genes); Janibacter sp. HTCC2649 (4 genes); Kocuria rhizophila DC2201 (3 genes); Clavibacter michiganensis subsp. michiganensis NCPPB 382 (11 genes); Brachybacterium faecium DSM 4810 (5 genes); Arthrobacter chlorophenolicus A6 (8 genes); Beutenbergia cavernae DSM 12333 (5 genes); Jonesia denitrificans DSM 20603 (5 genes); Kytococcus sedentarius DSM 20547 (4 genes)
Most common sites: TAATGGTAACGTTTTTCATTA, TATTGAGAACGAGTATTATTA, TAACAATAATGGTTATCATCA, CAATGAGAACCATTATCAATA, TGATGATAACCATTATTGTTA, TAATGATAATCTTTCTCAGTA

Regulated gene orthologs, most conserved first:
- znuA (Zinc ABC transporter, periplasmic-binding protein ZnuA): 12 of 13 genomes (Lxx25040, RSal33209_1398, AAur_2632, Arth_2641, JNB_04825, KRH_09480, CMM_2941, Bfae_17080, Achl_2376, Bcav_1775, Jden_1533, Ksed_11830)
- znuC (Zinc ABC transporter, ATP-binding protein ZnuC): 12 of 13 genomes (Lxx25025, RSal33209_1399, AAur_2631, Arth_2640, JNB_04830, KRH_09490, CMM_2940, Bfae_17090, Achl_2375, Bcav_1774, Jden_1534, Ksed_11820)
- znuB (Zinc ABC transporter, inner membrane permease protein ZnuB): 12 of 13 genomes (Lxx25020, RSal33209_1400, AAur_2629, Arth_2639, JNB_04835, KRH_09500, CMM_2939, Bfae_17100, Achl_2374, Bcav_1773, Jden_1535, Ksed_11810)
- zur (Zinc homeostasis transcriptional regulator Zur, Fur family): 8 of 13 genomes (BlinB01002696, Lxx25010, JNB_04840, CMM_2938, Bfae_17110, Bcav_1772, Jden_1536, Ksed_11800)
- AAur_1965 (WD40/YVTN repeat-like-containing domain): 7 of 13 genomes (BlinB01002689, Arth_4108, CMM_0178, Bfae_30770, Achl_2855, Bcav_0090, Jden_1380)
- rpmJ2 (LSU ribosomal protein L36p): 5 of 13 genomes (Lxx20595, RSal33209_1679, AAur_2879, Arth_3254, CMM_0025)
- znuB2 (Zinc ABC transporter, inner membrane permease protein ZnuB): 4 of 13 genomes (BlinB01002692, AAur_1962, CMM_0175, Achl_2858)
- COG1520 (WD40/YVTN repeat-like-containing domain): 3 of 13 genomes (BlinB01002691, CMM_0176, Achl_2857)
- znuA2 (Zinc ABC transporter, periplasmic-binding protein ZnuA): 3 of 13 genomes (BlinB01002690, CMM_0177, Achl_2856)
- znuC2 (Zinc ABC transporter, ATP-binding protein ZnuC): 3 of 13 genomes (BlinB01002693, AAur_1961, Achl_2859)
- yciC (Putative metal chaperone, involved in Zn homeostasis, GTPase of COG0523 family): 3 of 13 genomes (RSal33209_1680, AAur_2880, Arth_3252)
- yciC2 (Putative metal chaperone, involved in Zn homeostasis, GTPase of COG0523 family): 2 of 13 genomes (BlinB01002697, CMM_0314)
